SynGO synapse annotation of Erc1
GO-CAM causal activity model. Organism: Mus musculus.
Rationale: Liu et.al. provides multiple lines of evidence that ELKS proteins control action potential-evoked calcium influx in inhibitory presynaptic terminals. -In presynaptic calcium imaging, ELKS DKO shows a reduction in AP-induced calcium entry (Figure 8). -ELKS DKO displays a reduction in AP-induced vesicle fusion as measured with electrophysiology (Figure 5). Release has a reduced sensitivity to Ca2+ (EC50) without affecting the cooperativity. This is in line with a defect in calcium entry, and not the calcium sensor of the release machinery. -There is no defect in the synaptic localization of calcium channels, as shown with immunocytochemistry (figure 9). Taken together, these data show that ELKS proteins control the opening of calcium channels. Since this study has been performed in ELKS1/2 double knockouts, the exact contribution of ELKS1 or ELKS2 is currently unknown. 12/4/2017 Pim - These studies show that ELKS1 (in genetic interaction with ELKS2) regulate the activity of VGCC's in the presynapse. 13/4/2017 Pim - Effect on SV release synapse type related. In inhibitory synapses (this annotation) ELKS influences SV release via an indirect mechanism, whereas in excitatory synapses ELKS regulates SV priming (see ticket #331).. Experimental description: Primary mouse hippocampal cultures from newborn pups were generated as previously described (Ho et al., 2006; Kaeser et al., 2008; Kaeser et al., 2009; Kaeser et al., 2011).

Annotated activities:
1. activity of Erc1 [PMID 25209271]
   part of: regulation of presynaptic cytosolic calcium ion concentration (occurs in GABA-ergic synapse (part of hippocampal formation)) [PMID 25209271]

Gene products: Erc1